Coenzyme A biosynthesis in Neisseria gonorrhoeae (strain ATCC 700825 / FA 1090)

Class: Cofactor biosynthesis

Sub-pathway: CoA from (R)-pantothenate
Step 1 of 5: Bifunctional enzyme BirA/CoaX, gene birA/coaX (NGO_2001), UniProt Q5F5C8, EC 6.3.4.15, 2.7.1.33
  biotin + L-lysyl-[protein] + ATP = N(6)-biotinyl-L-lysyl-[protein] + AMP + diphosphate + H(+) [RHEA:11756]
  (R)-pantothenate + ATP = (R)-4'-phosphopantothenate + ADP + H(+) [RHEA:16373]
  Cofactors: NH4(+), K(+)
  Location: Cytoplasm
Step 4 of 5: Phosphopantetheine adenylyltransferase, gene coaD (NGO_2085), UniProt Q5F551, EC 2.7.7.3
  (R)-4'-phosphopantetheine + ATP + H(+) = 3'-dephospho-CoA + diphosphate [RHEA:19801]
  Cofactors: Mg(2+)
  Location: Cytoplasm
  Function: Reversibly transfers an adenylyl group from ATP to 4'-phosphopantetheine, yielding dephospho-CoA (dPCoA) and pyrophosphate.
  Evidence for the pathway: by sequence model
Step 5 of 5: Dephospho-CoA kinase, gene coaE (NGO_1671), UniProt Q5F691, EC 2.7.1.24
  3'-dephospho-CoA + ATP = ADP + CoA + H(+) [RHEA:18245]
  Location: Cytoplasm
  Evidence for the pathway: by sequence model
